A mathematical model (Homo sapiens)

Compartments: plasma (size 1); cell (size 1); lumen (size 0.1)

Species
- HCO3- [plasma]: symbol bb; initial 22; fixed; CHEBI:17544
- CL- [plasma]: symbol cb; initial 130; fixed; CHEBI:17996
- Na+ [plasma]: symbol nb; initial 140; fixed; CHEBI:29101
- HCO3- [cell]: symbol bi; initial 15; CHEBI:17544
- CL- [cell]: symbol ci; initial 60; CHEBI:17996
- Na+ [cell]: symbol ni; initial 14; CHEBI:29101
- HCO3- [lumen]: symbol bl; initial 32; CHEBI:17544
- CL- [lumen]: symbol cl; fixed; CHEBI:17996

Reactions
1. nbc (transport): 2 HCO3- [plasma] + Na+ [plasma] <=> 2 HCO3- [cell] + Na+ [cell]
   rate = cell * zeta * japl
2. bcftr (transport): HCO3- [lumen] <=> HCO3- [cell]
   rate = cell * zeta * jbcftr
3. ccftr (transport): CL- [lumen] <=> CL- [cell]
   rate = cell * zeta * jccftr
4. apl (transport): HCO3- [lumen] + CL- [cell] <=> HCO3- [cell] + CL- [lumen]
   rate = cell * zeta * japl
5. apbl (transport): HCO3- [plasma] + CL- [cell] <=> HCO3- [cell] + CL- [plasma]
   rate = cell * zeta * japbl
6. nak (transport): Na+ [cell] <=> Na+ [plasma]
   rate = cell * zeta * jnak
7. naleak (transport): Na+ [cell] <=> Na+ [plasma]
   rate = cell * zeta * jnaleak
8. buffering (biochemical reaction): (nothing) => HCO3- [cell]
   rate = cell * zeta * buf * (bi0 - bi)
9. bac (transport): (nothing) => HCO3- [lumen]
   rate = lumen * zeta * jac * rat
10. cac (transport): (nothing) => CL- [lumen]
   rate = lumen * zeta * jac
11. outflow (transport): HCO3- [lumen] => (nothing)
   rate = lumen * zeta * jlum * bl

Rules and equations
- cl = 160 - bl
- eb = r * temp / f * ln(bi / bl)
- enbc = r * temp / f * ln(bi^2 * ni / (bb^2 * nb))
- ec = r * temp / f * ln(ci / cl)
- ena = r * temp / f * ln(nb / ni)
- kccf = g(ci, cl) * gcftr * g_cl
- kbcf = g(bi, bl) * gcftr * g_bi
- knbc = gnbc
- v = (knbc * enbc + kbcf * eb + kccf * ec + gk * ek + gnaleak * ena) / (knbc + kbcf + kccf + gk)
- jnbc = knbc * (v - enbc)
- jbcftr = kbcf * (v - eb)
- jccftr = kccf * (v - ec)
- japl = ap(bl, bi, cl, ci, kbi, kcl) * gapl
- japbl = ap(bb, bi, cb, ci, kbi, kcl) * gapbl
- jlum = ((-(jccftr + jbcftr)) * vr + jac * (1 + rat)) / ionstr
- jnak = gnak * (v - epump) * (ni / np0)^3
- jnaleak = gnaleak * (v - ena)

Functions
- ap(ao, ai, bo, bi, ka, kb) = (ao * bi - bo * ai) / (ka * kb * ((1 + ai / ka + bi / kb) * (ao / ka + bo / kb) + (1 + ao / ka + bo / kb) * (ai / ka + bi / kb)))
- g(xi, xo) = xi * xo * ln(xi / xo) / (xi - xo)

Parameters
g_bi = 0.2; g_cl = 1; zeta = 50 m^2 per L; kbi = 1 mM; kcl = 10 mM; gnbc = 2 mmol per volt per sec per m^2; gapl = 0.25 mmol per volt per sec per m^2; gapbl = 0.005 mmol per volt per sec per m^2; vr = 10; bi0 = 15 mM; buf = 0.1 L per sec per m^2; gcftron = 1 L per volt per sec per m^2
gcftrbase = 7e-05 L per volt per sec per m^2; ek = -0.085 volt; gk = 1 mmol per volt per sec per m^2; r (gas constant) = 8.31451 J per mol per K; f (Faraday constant) = 96485 C per mol; temp = 310 kelvin; ionstr = 160 mM; gnak = 3.125 mmol per volt per sec per m^2; np0 = 25 mM; epump = -0.2 volt; gnaleak = 0.4 mmol per volt per sec per m^2; jac = 0.025 mmol per sec per m^2
rat = 0.25; ton = 60 second; toff = 360 second; gcftr L per volt per sec per m^2

Initial assignments
- gcftr = gcftrbase
- lumen = cell / vr

Events
- : when time >= ton, set gcftr = gcftron
- : when time >= toff, set gcftr = gcftrbase

This is Whitcomb2004_Bicarbonate_Pancreas (BioModels BIOMD0000000327).

Organism: Homo sapiens
Publication: PMID 15257112
Annotated as: GO:0030157

A mathematical model of the pancreatic duct cell generating high bicarbonate concentrations in pancreatic juice
David C Whitcomb, G Bard Ermentrout, Pancreas 2004 29:e30-40; PubMedID:15257112
Abstract:
OBJECTIVE:
To develop a simple, physiologically based mathematical model of pancreatic duct cell secretion using experimentally derived parameters that generates pancreatic fluid bicarbonate concentrations of >140 mM after CFTR activation.
METHODS:
A new mathematical model was developed simulating a duct cell within a proximal pancreatic duct and included a sodium-2-bicarbonate cotransporter (NBC) and sodium-potassium pump (NaK pump) on a chloride-impermeable basolateral membrane, CFTR on the luminal membrane with 0.2 to 1 bicarbonate to chloride permeability ratio. Chloride-bicarbonate antiporters (Cl/HCO3 AP) were added or subtracted from the basolateral (APb) and luminal (APl) membranes. The model was integrated over time using XPPAUT.
RESULTS:
This model predicts robust, NaK pump-dependent bicarbonate secretion with opening of the CFTR, generates and maintains pancreatic fluid secretion with bicarbonate concentrations >140 mM, and returns to basal levels with CFTR closure. Limiting CFTR permeability to bicarbonate, as seen in some CFTR mutations, markedly inhibited pancreatic bicarbonate and fluid secretion.
CONCLUSIONS:
A simple CFTR-dependent duct cell model can explain active, high-volume, high-concentration bicarbonate secretion in pancreatic juice that reproduces the experimental findings. This model may also provide insight into why CFTR mutations that predominantly affect bicarbonate permeability predispose to pancreatic dysfunction in humans.
This SBML version of the model was created directly from the XPPAUT code found in the appendix with the exception of the parameter vr, the ratio between the duct cell volume and the duct lumen, which is defined inversely to the main text in the XPPAUT code. vr was defined as the ratio of the duct cell volume to the duct lumen volume as in the main text. The model reproduces the figures found in the article. The model uses initial assignments for the lumen volume and events to trigger CFTR opening, so only tools supporting these features can be used to simulate it (eg. Copasi and SBW/Roadrunner).